Dobutamine
Sus scrofa, Comparative Toxicogenomics Database, MeSH D004280

Dobutamine results in decreased expression of protein:
- HK2, PYGM (PMID 19944370)

Interactions in context:
- NOS2 protein affects the susceptibility to Dobutamine (PMID 20141602)

Effects on cell and tissue processes:
- Dobutamine affects oxygen transport, in Heart (PMID 10527250)
- Dobutamine affects regulation of oxygen metabolic process, in Heart (PMID 10527250)
- Dobutamine inhibits the reaction [Oxygen deficiency results in increased vasoconstriction], in Lung, Blood Vessels (PMID 7075232)
